# Dihydropteridine reductase (gene QDPR, UniProt P09417, HMDBP00545, locus 4p15.31); also called HDHPR, Quinoid dihydropteridine reductase

Organism: Homo sapiens
EC: 1.5.1.34
General function: Involved in oxidoreductase activity
Specific function: The product of this enzyme, tetrahydrobiopterin (BH-4), is an essential cofactor for phenylalanine, tyrosine, and tryptophan hydroxylases.
Domains: adh_short (PF00106)

## Reactions
A 5,6,7,8-tetrahydropteridine + NAD(P)(+) = a 6,7-dihydropteridine + NAD(P)H (experimental data)
reaction R01793 (experimental data)
reaction R01794 (experimental data)

## Associated metabolites
Tetrahydrobiopterin (PMID 1956581); Dihydrobiopterin; NAD; Tetrahydropteridine; Dihydropteridine; 4a-Carbinolamine tetrahydrobiopterin; NADH; Hydrogen Ion; NADPH; NADP

## Pathways
Dopa-responsive dystonia (SMP00486); Folate biosynthesis (map00790); Hyperphenylalaniemia due to guanosine triphosphate cyclohydrolase deficiency (SMP00487); Hyperphenylalaninemia due to 6-pyruvoyltetrahydropterin synthase deficiency (ptps) (SMP00488); Hyperphenylalaninemia due to dhpr-deficiency (SMP00489); Pterine Biosynthesis (SMP00005); Segawa syndrome (SMP00490); Sepiapterin reductase deficiency (SMP00491)

## Gene Ontology
Biological process: tetrahydrobiopterin biosynthetic process; cellular response to drug; liver development; cellular nitrogen compound metabolic process; response to aluminum ion; L-phenylalanine catabolic process; response to glucagon stimulus; response to lead ion; dihydrobiopterin metabolic process
Cellular component: mitochondrion; cytosol
Function: catalytic activity; oxidoreductase activity
Molecular function: 6,7-dihydropteridine reductase activity; NADH binding; NADPH binding; electron carrier activity
Process: metabolic process

## References
PMID 14702039, PMID 15489334, PMID 19413330, PMID 3031582, PMID 3033643, PMID 9744478, PMID 8262916, PMID 7627180, PMID 8326489, PMID 2116088, PMID 10408783, PMID 11153907